MNXR129791: hydroxyacylglutathione hydrolase

Reaction: 2 (R)-lactate (MNXM1371362) + trypanothione (MNXM1596) = Bis-(lactoyl)trypanothione (MNXM167330) + H2O (WATER)
Not balanced or not checked.
Compounds:
- (R)-lactate (MNXM1371362; chebi:16004), C3H5O3, charge -1, SMILES C[C@@H](O)C(=O)[O-]
- trypanothione (MNXM1596; chebi:58290), C27H50N9O10S2, charge 1, SMILES [NH3+][C@@H](CCC(=O)N[C@@H](CS)C(=O)NCC(=O)NCCCC[NH2+]CCCNC(=O)CNC(=O)[C@H](CS)NC(=O)CC[C@H]([NH3+])C(=O)[O-])C(=O)[O-]
- Bis-(lactoyl)trypanothione (MNXM167330; sabiorkM:25422)
- H2O (WATER; mnx:WATER), H2O, charge 0, SMILES [H]O[H]
EC numbers: 3.1.2.6 (hydroxyacylglutathione hydrolase)

The same reaction in each source database:
- SABIO-RK 10517: H2O + Bis-(lactoyl)trypanothione = 2 D-Lactate + Reduced trypanothione
